BCL7A: innate immunity interactions
Curated in InnateDB. Organism: Homo sapiens.

- ALAS1 interacts with BCL7A (physical association). two hybrid, PMID 25416956